Myo-inositol biosynthesis in Brassica napus (Rape)

Class: Polyol metabolism

Sub-pathway: myo-inositol from D-glucose 6-phosphate
Step 1 of 2: Inositol-3-phosphate synthase, UniProt Q96348, EC 5.5.1.4
  D-glucose 6-phosphate = 1D-myo-inositol 3-phosphate [RHEA:10716]
  Cofactors: NAD(+)
  Location: Cytoplasm, cytosol. Nucleus
